OMD: pathway-derived functional interactions
Reactome functional interaction network. Organism: Homo sapiens.

OMD is acted on by [catalysis] B3GNT2, B3GNT3, B3GNT4, B3GNT7, B4GALT1, B4GALT2, B4GALT3, B4GALT4, B4GALT5, B4GALT6, B4GAT1, CHST1, CHST2, CHST5, CHST6, ST3GAL1, ST3GAL2, ST3GAL3, ST3GAL4, ST3GAL6.